G alpha s GDP-GTP exchange signaling ( GPCR signaling (G alpha q) )

Organism: Homo sapiens
Source: INOH (Pathway Commons 12) IEV_0002031

Evidence (PubMed): 14734786

Steps in order:

(1) Binding
G alpha q_GDP:(G beta:G gamma) [plasma membrane] + GPCR [integral component of plasma membrane] => GPCR:G proteins {form 5} [plasma membrane]
Where:
  G alpha q_GDP:(G beta:G gamma) = complex of G beta:G gamma, G alpha q_GDP
  G beta:G gamma = complex of G beta, G gamma
  G beta: any of GNB5, GNB3
  G gamma: any of GNGT2
  G alpha q_GDP = complex of GDP, G alpha q
  G alpha q: any of GNAQ
  GPCR: any of FZD2, DRD2, SMO, GRM8, AGTR2, ADORA1, FZD3, DRD3, FZD6, CXCR2, CXCR1, FZD7, DRD5, DRD4, GRM2, GRM6, AGTR1, GRM4, GRM3, GRM7, FZD10, FZD9, FZD1, DRD1, GRM1, FZD4, FZD8, GRM5, ADORA2B, ADORA2A, FZD5
  GPCR:G proteins {form 5} = complex of G alpha q_GDP:(G beta:G gamma), GPCR
Evidence (PubMed): 14734786
Leads to: step 2

(2) Gdp-gtp exchange
G alpha q_GDP => G alpha q_GTP
Compartment: plasma membrane
Where:
  G alpha q_GTP = complex of GTP, G alpha q
Evidence (PubMed): 14734786

Participating genes (35): ADORA1, ADORA2A, ADORA2B, AGTR1, AGTR2, CXCR1, CXCR2, DRD1, DRD2, DRD3, DRD4, DRD5, FZD1, FZD10, FZD2, FZD3, FZD4, FZD5, FZD6, FZD7, FZD8, FZD9, GNAQ, GNB3, GNB5, GNGT2, GRM1, GRM2, GRM3, GRM4, GRM5, GRM6, GRM7, GRM8, SMO